Organism: Homo sapiens

Regulation collected from pathway and interaction resources:
THPO (Thrombopoietin) activates [this gene product] [CellCall, CellChatDB, CellPhoneDB, CellTalkDB, DIP, DLRP, Fantom5, Guide2Pharma, HINT, HPMR, HPRD, ICELLNET, KEGG, KEGG-MEDICUS, Kirouac2010, Ramilowski2015, SIGNOR, STRING, SignaLink3, Wang, connectomeDB2020, iTALK, scConnect; PMID 10495959, 8521814, 9766811, 9252374, 37633268, 11784712, 98, 23331499, 7543416]
JAK2 (Tyrosine-protein kinase JAK2) acts on [this gene product] [HPRD, Lit-BM-17, PhosphoPoint; PMID 10224114, 10918061, 10979953, 7534285, 24931576]
ATXN2L (Ataxin-2-like protein) inhibits [this gene product] [HPRD, Lit-BM-17, SIGNOR, SPIKE; PMID 11784712, 16713569]
CALR (Calreticulin) acts on [this gene product] [CellTalkDB, Cellinker; PMID 32462673, 29288169]
IFNG (Interferon gamma) acts on [this gene product] [CellCall, Cellinker; PMID 30803992]
SOCS1 (Suppressor of cytokine signaling 1) inhibits [this gene product] [BioGRID, HPRD, Wang; PMID 10517496]
TPO (Thyroid peroxidase) activates [this gene product] [Cellinker, KEGG, Wang; PMID 30803992]
ZBTB16 (Zinc finger and BTB domain-containing protein 16) acts on [this gene product] [SPIKE; PMID 12242665]
Signalling regulators without a cited paper, each inhibits [this gene product]: CBL, CBLB, CBLC, PTPN6, SOCS2, SOCS3, SOCS4, SOCS5, SOCS7 [Wang]
Signalling regulators without a cited paper, each activates [this gene product]: CSF3, EPO, GH1, GH2, LEP, PRL [KEGG-MEDICUS]; KLRF1 [KEGG]
GATA1 (Erythroid transcription factor) induces transcription of [this gene product] [ExTRI, NTNU.Curated, SIGNOR, TRRUST, DoRothEA confidence D; PMID 11012226, 15466856, 8639837, 9427697]
ETS1 (Protein C-ets-1) induces transcription of [this gene product] [ExTRI, NTNU.Curated, RegNetwork, TFactS, TRED, TRRD, DoRothEA confidence A; PMID 15466856, 8639837]
FLI1 (Friend leukemia integration 1 transcription factor) induces transcription of [this gene product] [ExTRI, NTNU.Curated, RegNetwork, SIGNOR, TRED, TRRUST, DoRothEA confidence A; PMID 15466856, 8639837]
RUNX1 (Runt-related transcription factor 1) induces transcription of [this gene product] [ExTRI, GEREDB, Pavlidis2021, TRRUST, DoRothEA confidence D; PMID 15741216, 18687690]
ZBTB16 (Zinc finger and BTB domain-containing protein 16) induces transcription of [this gene product] [ExTRI, PAZAR; PMID 12242665]
hsa-miR-151a-5p targets the mRNA of [this gene product] [miRTarBase; PMID 20445018]
hsa-miR-28-5p targets the mRNA of [this gene product] [miRTarBase; PMID 20445018]
hsa-miR-708* targets the mRNA of [this gene product] [miRTarBase; PMID 20445018]

Intercellular roles and location: adhesion, cell adhesion, cell surface, extracellular, intracellular, matrix adhesion, plasma membrane, plasma membrane transmembrane, receptor, transmembrane, transmembrane predicted
SignaLink pathways: JAK/STAT

Target: MPL
Identifier: P40238
Protein name: Thrombopoietin receptor